Ortholog: FeGP cofactor biosynthesis iron-trafficking protein
KEGG ortholog K28009
Symbol: hcgD

[Functional classification]
- KEGG Orthology (KO) > Not Included in Pathway or Brite > Unclassified: metabolism > Energy metabolism

[Cross-references]
- COG: COG0327

[References]
- Arriaza-Gallardo FJ et al. The Function of Two Radical-SAM Enzymes, HcgA and HcgG, in the Biosynthesis of the [Fe]-Hydrogenase Cofactor. Angew Chem Int Ed Engl 61:e202213239 (2022) PMID:36264001
